Organism: Roseiflexus castenholzii (strain DSM 13941 / HLO8)

Sub-pathway: (S)-dihydroorotate from bicarbonate
Step 2 of 3: Aspartate carbamoyltransferase catalytic subunit, gene pyrB (Rcas_2434), UniProt A7NLW6, EC 2.1.3.2
  carbamoyl phosphate + L-aspartate = N-carbamoyl-L-aspartate + phosphate + H(+) [RHEA:20013]
  Evidence for the pathway: by sequence model

Sub-pathway: orotate from (S)-dihydroorotate (quinone route)
Step 1 of 1: Dihydroorotate dehydrogenase (quinone), gene pyrD (Rcas_2437), UniProt A7NLW9, EC 1.3.5.2
  (S)-dihydroorotate + a quinone = orotate + a quinol [RHEA:30187]
  Cofactors: FMN
  Location: Cell membrane; Peripheral membrane protein
  Evidence for the pathway: by sequence model

Sub-pathway: UMP from orotate
Step 2 of 2: Orotidine 5'-phosphate decarboxylase, gene pyrF (Rcas_4349), UniProt A7NS27, EC 4.1.1.23
  orotidine 5'-phosphate + H(+) = UMP + CO2 [RHEA:11596]
  Evidence for the pathway: by sequence model

Pathway: UMP biosynthesis via de novo pathway (pyrimidine metabolism) in Roseiflexus castenholzii (strain DSM 13941 / HLO8).
